Drug: Pralidoxime chloride (USP)
KEGG drug D00469
Also called: Pralidoxime (INN); Protopam (TN)

Properties:
* Formula: C7H9N2O. Cl
* Exact mass: 172.0403
* Mol weight: 172.61

Efficacy:
* Antidote (organicphosphorus compound), Acetylcholinesterase (AChE) reactivator

Targets:
* ACHE

Pathways of the targets:
* Glycerophospholipid metabolism (hsa00564)
* Cholinergic synapse (hsa04725)

Classification:
* Anatomical Therapeutic Chemical (ATC) classification > V VARIOUS > V03 ALL OTHER THERAPEUTIC PRODUCTS > V03A ALL OTHER THERAPEUTIC PRODUCTS > V03AB Antidotes > V03AB04 Pralidoxime
* Target-based classification of drugs > Enzymes > Hydrolases (EC3) > Carboxylic-ester hydrolases > ACHE

Comment:
* ATC code: V03AB04
* Chemical structure group: DG01153
* Product (DG01153): D00469<US> D01572<JP>
* Product (mixture): D12759<US>

Cross-references:
* CAS: 51-15-0
* PubChem: 7847535
* ChEBI: 8355
* LigandBox: D00469
* NIKKAJI: J237.755A
